dexmethylphenidate
Type: synthetic organic, approved drug

Targets:
DAT [SLC6A3] (inhibitor, inhibition, selective; pKi 7.6; human; PMID 21129986)
NET [Slc6a2] (inhibitor, inhibition; pKi 6.6; rat; PMID 17489581)